enviPath rule 1-halo or 1-pseudohalo-s-Triazine > 1-hydroxy-s-Triazine: [H][#7]([H])-[c:1]1[n:6][c:7](-[$([N]-[C]-1-[C]-[C]-1),$(O),$([N]):8])[n:9][c:10](-[$([N]),$(O),$(Cl):11])[n:12]1>>[#8]-[c:1]1[n:6][c:7](-[$([N]-[C]-1-[C]-[C]-1),$(O),$([N]):8])[n:9][c:10](-[$([N]),$(O),$(Cl):11])[n:12]1

[H][#7]([H])-[c:1]1[n:6][c:7](-[$([N]-[C]-1-[C]-[C]-1),$(O),$([N]):8])[n:9][c:10](-[$([N]),$(O),$(Cl):11])[n:12]1
[#8]-[c:1]1[n:6][c:7](-[$([N]-[C]-1-[C]-[C]-1),$(O),$([N]):8])[n:9][c:10](-[$([N]),$(O),$(Cl):11])[n:12]1